Disease: Cholangiocarcinoma
KEGG disease H00046
Category: Cancer

Cholangiocarcinoma is a highly malignant neoplasm that carries a poor prognosis and lacks effective therapy. It is the second most common primary hepatic tumor, and it is increasing in incidence and carries a high mortality. The tumor arises from the ductular epithelium of the biliary tree, either within the liver (intrahepatic cholangiocarcinoma: ICC) or more commonly from the extrahepatic bile ducts (extrahepatic cholangiocarcinoma). Several studies have demonstrated mutations resulting in overexpression of K-ras and p53 genes. These genetic alterations are associated with a more aggressive phenotype in this cancer. Many reports have implicated overexpression of the tyrosine kinase proto-oncogenes c-erbB-2 (HER-2/neu) and c-Met, as well as cyclo-oxygenase-2 (COX-2) activity in intrahepatic cholangiocarcinoma.

## Genes
  K-ras (mutation) (KRAS proto-oncogene, GTPase)
  p53 (mutation) (tumor protein p53)
  c-Met (overexpression) (MET proto-oncogene, receptor tyrosine kinase)
  ERBB2 (overexpression, amplification) (erb-b2 receptor tyrosine kinase 2)
  p16/INK4A (mutation) (cyclin dependent kinase inhibitor 2A)
  COX2 (overexpression) (prostaglandin-endoperoxide synthase 2)

## Pathogens
  Opisthorchis viverrini

## Drugs
  Pemigatinib (FGFR2 fusion positive)
  Infigratinib phosphate (FGFR2 fusion or other rearrangement)
  Futibatinib (FGFR2 gene fusion)
  Zanidatamab (HER2 positive)
  Pembrolizumab and berahyaluronidase alfa
  Durvalumab
  Ivosidenib (susceptible IDH1 mutation)

## Parent group
  Solid tumor

## Classification
  Human diseases in ICD-11 classification > 02 Neoplasms > Malignant neoplasms, except primary neoplasms of lymphoid, haematopoietic, central nervous system or related tissues > Malignant neoplasms, stated or presumed to be primary, of specified sites, except of lymphoid, haematopoietic, central nervous system or related tissues > Malignant neoplasms of digestive organs > 2C12  Malignant neoplasms of liver or intrahepatic bile ducts
  Tumor markers [br08442.html]

## Cross-references
  ICD-11: 2C12.1
  MeSH: D018281

## References
  Olnes MJ and Erlich R. A review and update on cholangiocarcinoma. Oncology 66:167-79 (2004) doi:10.1159/000077991
  Fava G et al. Molecular pathology of biliary tract cancers. Cancer Lett 250:155-67 (2007) doi:10.1016/j.canlet.2006.09.011
  Lazaridis KN and Gores GJ. Cholangiocarcinoma. Gastroenterology 128:1655-67 (2005) doi:10.1053/j.gastro.2005.03.040
  Khurana S et al. Association of parasitic infections and cancers. Indian J Med Microbiol 23:74-9 (2005) doi:10.4103/0255-0857.16044
  Herrera LA et al. Role of infectious diseases in human carcinogenesis. Environ Mol Mutagen 45:284-303 (2005) doi:10.1002/em.20122
  Nekolla EA et al. Malignancies in patients treated with high doses of radium-224. Radiat Res 152:S3-7 (1999) doi:10.2307/3580102
  Boffetta P et al. Cancer risk from occupational and environmental exposure to polycyclic aromatic hydrocarbons. Cancer Causes Control 8:444-72 (1997) PMID:9498904
  Luch A. Nature and nurture - lessons from chemical carcinogenesis. Nat Rev Cancer 5:113-25 (2005) doi:10.1038/nrc1546
  Harrison JD and Muirhead CR. Quantitative comparisons of cancer induction in humans by internally deposited radionuclides and external radiation. Int J Radiat Biol 79:1-13 (2003) doi:10.1080/0955300021000038671
